# Spink1
Organism: Mus musculus
Protein name: Serine protease inhibitor Kazal-type 1

Receptors in cell-cell communication lists:
Egfr (Epidermal growth factor receptor): listed by Baccin 2020, Cain 2020, CellTalkDB, ConnectomeDB2025, OmniPath ligrecextra, Skelly 2018; inferred from the human pair; secreted ligand; curators' verdict: not expressed; PMID 21368222, 30333494, 33916984
Nrsn1 (Neurensin-1): listed by Baccin 2020, Cain 2020, OmniPath ligrecextra, Skelly 2018; secreted ligand; curators' verdict: not expressed; PMID 1870127